FZD5 (frizzled family receptor 5)
Signalling relations curated in SPIKE. Organism: Homo sapiens.

- Member of: Frizzled (family)
- Upstream: WNT5A activates (+) FZD5 by physical interaction [He 1997, PMID 9054360]
- Upstream: SCYL2 inhibits (-) FZD5 [Terabayashi 2009, PMID 19643732]
- Interacts with: WNT7A [PMID 12857724]; ROR2 [PMID 12839624]